L-histidine degradation IV

Source: MetaCyc pathway diagram

Processes:
1. 2-oxoglutarate + his <=> imidazole-pyruvate + glu
   catalysed by: histidine-2-oxooglutarate aminotransferase; histidine-2-oxoglutarate aminotransferase
2. H+ + imidazole-pyruvate + NAD(P)H <=> imidazole-lactate + NAD(P)+
   catalysed by: imidazol-pyruvate reductase (inhibited by NADPH, (indol-3-yl)pyruvate, imidazole-pyruvate); imidazole-lactate oxidase [cell outer membrane]

Identifier: HISTDEG-PWY
